Reaction: 4 decanoate + 54 hexadecanoate + 34 (9Z)-hexadecenoate + 18 (9Z,12Z)-octadecadienoate + 48 (9Z)-octadecenoate + 100 sn-glycerol 3-phosphocholine + 10 octadecanoate + 20 tetradecanoate + 12 dodecanoate = Phosphatidylcholine (yeast specific) + 200 H2O
Not balanced or not checked.
Compounds:
- decanoate (MNXM1043; chebi:27689), C10H19O2, charge -1, SMILES CCCCCCCCCC(=O)[O-]
- hexadecanoate (MNXM108; chebi:7896), C16H31O2, charge -1, SMILES CCCCCCCCCCCCCCCC(=O)[O-]
- (9Z)-hexadecenoate (MNXM1107900; chebi:32372), C16H29O2, charge -1, SMILES CCCCCC/C=C\CCCCCCCC(=O)[O-]
- (9Z,12Z)-octadecadienoate (MNXM1108069; chebi:30245), C18H31O2, charge -1, SMILES CCCCC/C=C\C/C=C\CCCCCCCC(=O)[O-]
- (9Z)-octadecenoate (MNXM1364393; chebi:30823), C18H33O2, charge -1, SMILES CCCCCCCC/C=C\CCCCCCCC(=O)[O-]
- sn-glycerol 3-phosphocholine (MNXM1369256; chebi:16870), C8H20NO6P, charge 0, SMILES C[N+](C)(C)CCOP(=O)([O-])OC[C@H](O)CO
- octadecanoate (MNXM236; chebi:25629), C18H35O2, charge -1, SMILES CCCCCCCCCCCCCCCCCC(=O)[O-]
- tetradecanoate (MNXM314; chebi:30807), C14H27O2, charge -1, SMILES CCCCCCCCCCCCCC(=O)[O-]
- dodecanoate (MNXM402; chebi:18262), C12H23O2, charge -1, SMILES CCCCCCCCCCCC(=O)[O-]
- Phosphatidylcholine (yeast specific) (MNXM12651; biggM:pc_SC)
- H2O (WATER; mnx:WATER), H2O, charge 0, SMILES [H]O[H]

The same reaction in each source database:
- BiGG: 0.02 Decanoate (n-C10:0) + 0.06 Dodecanoate (n-C12:0) + 0.5 Sn-Glycero-3-phosphocholine + H+ + 0.27 Hexadecanoate (n-C16:0) + 0.17 Hexadecenoate (n-C16:1) + 0.05 Octadecanoate (n-C18:0) + 0.24 Octadecenoate (n-C18:1) + 0.1 Tetradecanoate (n-C14:0) + 0.09 Octadecadienoate  n C182  C18H31O2 = H2O H2O + 0.005 Phosphatidylcholine  yeast specific C4040H7844N100O800P100

Names: Phospholipase B phosphatidylcholine (yeast specific); Phospholipase B phosphatidylcholine yeast specific extracellular

Source identifiers: BiGG PLBPC_SC, BiGG PLBPC_SCe
MetaNetX MNXR143291
